adenosylcobinamide-GDP salvage from cobinamide I

Organisms with evidence: Salmonella enterica subsp. enterica serovar Typhimurium, Methanosarcina mazei Go1, Pseudomonas denitrificans (nom. rej.), Halobacterium salinarum NRC-1
Source: MetaCyc

Identifier: PWY-7971
Pathway class: Adenosylcobalamin Salvage from Cobinamide
Part of: superpathway of adenosylcobalamin salvage from cobinamide I
Expected taxonomic range: Pseudomonadota

Reactions in order:
1. cob(II)inamide + a [corrinoid adenosyltransferase] => [corrinoid adenosyltranferase]-cob(II)inamide (RXN-19342)
   enzyme: corrinoid adenosyltransferase CobA [Salmonella enterica], encoded by cobA (STM1718)
   enzyme: corrinoid adenosyltransferase CobA [Methanosarcina mazei], encoded by cobA (Q8PSE1)
2. a [reduced flavoprotein] + 2 [corrinoid adenosyltranferase]-cob(II)inamide => an [oxidized flavoprotein] + 2 H+ + 2 [corrinoid adenosyltranferase]-cob(I)inamide (RXN-19338; spontaneous)
   enzyme: Corrinoid adenosyltransferase CobA [Salmonella enterica], encoded by cobA (STM1718)
   enzyme: enzyme [Methanosarcina mazei], encoded by cobA (Q8PSE1)
3. 2 ATP + 2 [corrinoid adenosyltranferase]-cob(I)inamide + 2 H+ => 2 adenosylcobinamide + 2 triphosphate + 2 [corrinoid adenosyltransferase] (RXN-19343)
   enzyme: corrinoid adenosyltransferase CobA [Salmonella enterica], encoded by cobA (STM1718)
   enzyme: corrinoid adenosyltransferase CobA [Methanosarcina mazei], encoded by cobA (Q8PSE1)
4. adenosylcobinamide + ATP => H+ + adenosyl-cobinamide phosphate + ADP (EC 2.7.1.156; COBINAMIDEKIN-RXN)
   enzyme: ATP:adenosylcobinamide phosphotransferase [Pseudomonas denitrificans], encoded by cobP (P29931)
   enzyme: ATP:adenosylcobinamide phosphotransferase [Salmonella enterica], encoded by cobU (STM2018)
5. H+ + adenosyl-cobinamide phosphate + GTP => adenosylcobinamide-GDP + diphosphate (EC 2.7.7.62; COBINPGUANYLYLTRANS-RXN)
   enzyme: GTP:adenosylcobinamide-phosphate guanylyltransferase [Salmonella enterica], encoded by cobU (STM2018)
   enzyme: adenosylcobinamide-phosphate guanylyltransferase [Halobacterium sp. NRC-1], encoded by cobY (B0R5X6)
   enzyme: cobinamide phosphate guanylyltransferase [Pseudomonas denitrificans], encoded by cobP (P29931)

Genes (4): cobA, cobP, cobU, cobY
